MNXR195457: 2-hydroxy-5-(methylthio)-3-oxopent-1-enyl phosphate phosphohydrolase

Reaction: 1,2-dihydroxy-3-keto-5-methylthiopentene (MNXM1369794) + phosphate (MNXM9) = 2-Hydroxy-3-keto-5-methylthiopentenyl-1-phosphate (MNXM1371686) + H2O (WATER)
Mass and charge balanced.
EC numbers: 3.1.3.77 (acireductone synthase); 3.1.3.87 (2-hydroxy-3-keto-5-methylthiopentenyl-1-phosphate phosphatase)

The same reaction in each source database:
- ModelSEED rxn05106 (2-hydroxy-5-(methylthio)-3-oxopent-1-enyl phosphate phosphohydrolase; 2-hydroxy-3-keto-5-methylthiopentenyl-1-phosphate phophatase; 2-hydroxy-3-keto-5-methylthiopentenyl-1-phosphate phosphatase; R07394): H2O + 2-Hydroxy-3-keto-5-methylthiopentenyl-1-phosphate = Phosphate + 1,2-dihydroxy-3-keto-5-methylthiopentene
- ModelSEED rxn11033 (R83-RXN; 2-hydroxy-3-keto-5-methylthiopentenyl-1-phosphate phophatase; 2-hydroxy-3-keto-5-methylthiopentenyl-1-phosphate phosphatase; 2-hydroxy-5-(methylthio)-3-oxopent-1-enyl phosphate phosphohydrolase; reac_612): H2O + 2-Hydroxy-3-keto-5-methylthiopentenyl-1-phosphate = Phosphate + 1,2-dihydroxy-3-keto-5-methylthiopentene
- ModelSEED rxn32987 (R83-RXN; 2-hydroxy-3-keto-5-methylthiopentenyl-1-phosphate phophatase; 2-hydroxy-3-keto-5-methylthiopentenyl-1-phosphate phosphatase; 2-hydroxy-5-(methylthio)-3-oxopent-1-enyl phosphate phosphohydrolase; rxn1039_m): H2O + 2-Hydroxy-3-keto-5-methylthiopentenyl-1-phosphate = Phosphate + 1,2-dihydroxy-3-keto-5-methylthiopentene
